Caption: Abundances and log2 fold changes of transcripts 8 h after glucose addition for C and N metabolism, including glycolysis, the TCA cycle, the N regulatory network, and GS-GOGAT. Color represents log2 fold changes of transcript abundances relative to t0, and size indicates the number of transcripts. Thin black arrows indicate reactants or products of pathways, and gray arrows represent regulatory controls. Gene names are presented in white boxes (for example, glnA), whereas pathway or enzyme names are presented in boldface type (for example, GS or glycolysis).
Paper: Rapid Response of Nitrogen Cycling Gene Transcription to Labile Carbon Amendments in a Soil Microbial Community. Peter F. Chuckran, et al. mSystems. 2021 May-Jun;6(3):e00161-21. PMC8125072, F5
Pathway figure: Rapid Response of Nitrogen Cycling Gene Transcription to Labile Carbon Amendments in a Soil Microbial Community
